# DDB2
Type: protein
Organism: Homo sapiens
Identifier: Q92466
Protein name: DNA damage-binding protein 2

Curated causal relations that act on it:
1. USP24 (Ubiquitin carboxyl-terminal hydrolase 24) up-regulates DDB2 by deubiquitination.
  Evidence (PMID 23159851; Homo sapiens): Usp24-mediated ddb2 deubiquitination prevents ddb2 degradation
2. PCSK7 (Proprotein convertase subtilisin/kexin type 7) down-regulates DDB2 (indirect).
  Evidence (PMID 18806262; Homo sapiens; The phosphorylation of DDB2 by p38 promotes its ubiquitination): The data suggest that p38 mapk is involved in serine phosphorylation of ddb2, which may influence its ubiquitylation following irradiation.
3. ABL1 (Tyrosine-protein kinase ABL1) down-regulates DDB2 by phosphorylation.
  Evidence (PMID 12107171; Homo sapiens): C-abl might act as a negative regulator of uv-ddb by phosphorylating ddb2